Reaction: C120 Medium chain length Polyhydroxyalkanoate (MNXM1092037) + H2O (WATER) = Pre existent Polyhydroxyalkanoate granule (MNXM1092425) + 3 Hydroxydodecanoic acid (MNXM1092442)
Not balanced or not checked.
Compounds:
- C120 Medium chain length Polyhydroxyalkanoate (MNXM1092037; biggM:C120aPHA)
- H2O (WATER; mnx:WATER), H2O, charge 0, SMILES [H]O[H]
- Pre existent Polyhydroxyalkanoate granule (MNXM1092425; biggM:PHAg)
- 3 Hydroxydodecanoic acid (MNXM1092442; biggM:R_3hdda)

The same reaction in each source database:
- BiGG: H+ + Pre existent Polyhydroxyalkanoate granule + 3 Hydroxydodecanoic acid = H2O H2O + C120 Medium chain length Polyhydroxyalkanoate

Names: Poly 3 hydroxyalkanoate depolymerase C120

Source identifiers: BiGG PHADPC120
MetaNetX MNXR160584
